Organism: Homo sapiens

Ligands in cell-cell communication lists:
- IGF2 (Insulin-like growth factor 2): listed by Baccin 2019 (via LIANA), CellChatDB (via LIANA), CellChatDB v2, CellPhoneDB (via LIANA), CellPhoneDB v5, CellTalkDB, Cellinker (via LIANA), ConnectomeDB2025, EMBRACE (via LIANA), HPMR (via LIANA), ICELLNET v2, LIANA consensus, LRdb, NicheNet v1, NicheNet v2, OmniPath ligrecextra, Pavlicev 2017, Qiao 2014, Ramilowski 2015, connectomeDB2020, iTALK; IGF signalling; secreted signaling; Signaling by Insulin-like growth factor; ligand-receptor; Growth factor; secreted ligand; literature supported; stimulation; growth factor; PMID 14604834, 2964083, 7797478, 9722981, 20980691, 18046459, 23197533, 17850746, 11502794, 2852162, 11867533
- GZMB (Granzyme B): listed by CellTalkDB, ConnectomeDB2025, ICELLNET v2, LIANA consensus, LRdb, NicheNet v1, NicheNet v2, OmniPath ligrecextra, Ramilowski 2015, connectomeDB2020, iTALK; Growth factor; secreted ligand; literature supported; stimulation; PMID 11081635
- PLAU (Urokinase-type plasminogen activator): listed by CellTalkDB, Cellinker (via LIANA), EMBRACE (via LIANA), LIANA consensus, LRdb, NicheNet v1, NicheNet v2, OmniPath ligrecextra, Ramilowski 2015, connectomeDB2020, iTALK; secreted ligand; literature supported; predicted; PMID 9566979
- CCN2 (CCN family member 2): listed by Baccin 2019 (via LIANA), ConnectomeDB2025, LIANA consensus, NicheNet v2, connectomeDB2020; secreted ligand; inferred from the human pair; PMID 22511630
- IGF1 (Insulin-like growth factor 1): listed by CellTalkDB, Kirouac 2010 (via LIANA), LIANA consensus, LRdb, OmniPath ligrecextra; PMID 32196115
- PLG (Plasminogen): listed by CellTalkDB, ConnectomeDB2025, LIANA consensus, OmniPath ligrecextra; PMID 21273553, 12189157
- APOB (Apolipoprotein B-100): listed by NicheNet v1; predicted
- AVP (Vasopressin-neurophysin 2-copeptin): listed by NicheNet v1; predicted
- CLSTN1 (Calsyntenin-1): listed by NicheNet v1; predicted
- EGF (Pro-epidermal growth factor): listed by NicheNet v1; predicted
- FN1 (Fibronectin): listed by NicheNet v1; predicted
- ITGB1 (Integrin beta-1): listed by NicheNet v1; predicted
- PLAUR (Urokinase plasminogen activator surface receptor): listed by ConnectomeDB2025; inferred from the human pair; PMID 9566979
- TF (Serotransferrin): listed by NicheNet v1; predicted
- VCAM1 (Vascular cell adhesion protein 1): listed by NicheNet v1; predicted
- WNT5A (Protein Wnt-5a): listed by NicheNet v1; predicted
- insulin-like growth factor 2 (IGF1): listed by Kirouac 2010

Receptor: IGF2R
Protein name: Cation-independent mannose-6-phosphate receptor